Regulon: SdhR regulon
Organism: Bordetella bronchiseptica RB50
Source: RegPrecise 3
Regulator type: Transcription factor
Size: 11 genes in 5 operons
Method: comparative genomics reconstruction; positions are relative to the first gene's start codon
Biological process: Tricarboxylic acid cycle
Regulator family: GntR/Others
Regulator locus tag: BB3683
Regulog: SdhR - Alcaligenaceae

Regulated operons:
Operon acnA
  Site: GATCAAGTCTTATATAAGACACAAGA at -122 (score 6.4)
  acnA (BB1844): Aconitate hydratase (EC 4.2.1.3)
Operon acnB
  Site: AGGCAAGTCTTATATAAGATATAAGA at -104 (score 6.3)
  acnB (BB1850): Aconitate hydratase (EC 4.2.1.3)
Operon aceA
  Site: ATTTTTGTCTTATATAAGATATAAGC at -124 (score 6.7)
  aceA (BB3339): Isocitrate lyase (EC 4.1.3.1)
Operon sdhR-sdhC-sdhD-sdhA-sdhB-COG2938-gltA
  Site: TCTTATATCTTATATAAGACATAAGA at -140 (score 7.8)
  sdhR (BB3683): Transcriptional regulator of TCA cycle, GntR family
  sdhC (BB3682): Succinate dehydrogenase cytochrome b-556 subunit
  sdhD (BB3681): Succinate dehydrogenase, hydrophobic subunit, cytochrome b556
  sdhA (BB3680): Succinate dehydrogenase flavoprotein subunit (EC 1.3.99.1)
  sdhB (BB3679): Succinate dehydrogenase iron-sulfur protein (EC 1.3.99.1)
  COG2938 (BB3678): succinate dehydrogenase iron-sulfur subunit
  gltA (BB3677): Citrate synthase (si) (EC 2.3.3.1)
Operon mdh
  Site: TCTTATGTCTTATATAAGATATAAGA at -174 (score 7.8)
  mdh (BB3684): Malate dehydrogenase (EC 1.1.1.37)
